Relations of Homo sapiens KNTC1 in Comparative Toxicogenomics Database, through Pathway Commons
Gene-to-gene relations here were derived automatically, often by joining two papers through a shared chemical. They need not mean that one gene acts on the other.

KNTC1 has its state changed by AQP7 [PMID 11972053, 32406909]; AQP9 [PMID 11972053, 19341753, 32406909]; AS3MT [PMID 28537708, 32406909]; CTSL [PMID 23968587, 32406909]; GSTO1 [PMID 16930657, 32406909]; PNP [PMID 12928150, 19248796, 32406909]; SLCO1B1 [PMID 16479312, 32406909].
KNTC1 is affected by (+)-catechin [PMID 24763279]; (-)-epigallocatechin 3-gallate [PMID 22079256]; 2-palmitoylglycerol [PMID 37199045]; Arsenic [PMID 21291286]; Dasatinib [PMID 20579391]; N(alpha)-methyl-L-tryptophan [PMID 31054353]; N-Nitrosopyrrolidine [PMID 32234424]; Resveratrol [PMID 19167446, 23557933]; aflatoxin B1 [PMID 27153756]; all-trans-retinoic acid [PMID 33167477]; aristolochic acid A [PMID 33212167]; arsenite(3-) [PMID 32406909]; atrazine [PMID 22378314]; azathioprine [PMID 22623647]; benzo[a]pyrene [PMID 20064835, 20713471, 22228805, 30157460, 32234424, 32417428]; benzo[a]pyrene diol epoxide I [PMID 20382639]; bisphenol A [PMID 25181051, 29275510, 30816183, 32528016, 33670352]; butanal [PMID 26079696]; caffeine [PMID 35688186]; calcitriol [PMID 21592394]; carbamazepine [PMID 25979313]; cobalt dichloride [PMID 19376846]; copper(II) sulfate [PMID 19549813]; coumestrol [PMID 19167446]; cyclosporin A [PMID 20106945].
KNTC1 is affected by dicrotophos [PMID 28302478]; folic acid [PMID 17320366]; geraniol [PMID 27683099]; isobutanol [PMID 29432896]; ivermectin [PMID 32959892]; lead(0) [PMID 28903495]; paracetamol [PMID 22230336, 29067470, 33387578]; potassium chromate [PMID 22079256]; propanal [PMID 26079696]; sodium arsenite [PMID 29301061, 29361514]; sunitinib [PMID 31533062]; tert-butyl hydroperoxide [PMID 15336504]; testosterone [PMID 21592394]; troglitazone [PMID 19140230]; urethane [PMID 28818685]; valproic acid [PMID 17963808, 23179753, 25979313, 27188386, 28001369, 29154799].
KNTC1 is in a complex with G3BP1.